A compound

Properties
  Formula: C10H13NO4
  Exact mass: 211.0845
  Mol weight: 211.21

Reactions
  3-Methyl-L-tyrosine + Hydrogen peroxide <=> this compound + H2O (R10721, EC 1.11.2.5)

This compound is 3-Hydroxy-5-methyl-L-tyrosine.
KEGG compound C20801

Cross-references
  PubChem: 254741268
